Regulon: SocR regulon
Organism: Agrobacterium tumefaciens str. C58 (Cereon)
Source: RegPrecise 3
Regulator type: Transcription factor
Regulation mode: repressor
Size: 5 genes in 2 operons
Method: comparative genomics reconstruction; positions are relative to the first gene's start codon
Biological process: Santhopine utilization
Effector: Mannopine; Deoxyfructosyl glutamine
Regulator family: LacI
Regulator locus tag: Atu5007
Regulog: SocR - Rhizobiales

Regulated operons:
- socR. Sites: TACTGAGACCGGTCTCAATG at -104 (score 6); GAATGAGACCGGTCTCTTTG at -83 (score 6.3). Genes: socR (Atu5007): Santhopine catabolism transcriptional regulator, LacI family.
- socA-socB-socC-socD. Sites: CAAAGAGACCGGTCTCATTC at -162 (score 6.3); CATTGAGACCGGTCTCAGTA at -141 (score 6). Genes: socA (Atu5006): Deoxyfructosyl glutamine and mannopine ABC transporter, periplasmic amino acid-binding protein; socB (Atu5005): Deoxyfructosyl glutamine and mannopine ABC transporter, ATP-binding protein fused to permease component; socC (Atu5004): NAD-depending oxidoreductase involved in deoxyfructosyl glutamine utilization; socD (Atu5003): Fructosyl-amino acid oxidase (EC 1.5.3.-).
